# The Na+ Transporting Methyltetrahydromethanopterin:Coenzyme M Methyltransferase (NaT-MMM) Family (TC 3.C.1)

Transporter Classification Database family. Class 3: Primary Active Transporters; subclass 3.C: Methyltransfer-driven transporters.

The NaT-MMM (EC 2.1.1.86) of Methanobacterium thermoautotrophicum has been purified and characterized, and the Na+ transport reaction has been studied in inverted membrane vesicles. Sequencing of the encoding genes revealed eight contiguous genes organized in an operon. The majority of the encoded subunits are probably integral membrane proteins. Thus, MtrA, B, F and G have 1 TMS; MtrC has 7; MtrD has 6; MtrE has 6; and MtrH has none (Gottschalk and Thauer, 2001). MtrE is believed to be the Na+-transporting subunit. MtrA bears a cob(I)amide prosthetic group which is methylated and demethylated in the catalytic cycle. Demethylation is the Na+-dependent step. Thus, methyl transfer from methylated MtrA to coenzyme M drives the electrogenic translocation of Na+. The overall methyl transfer reaction is strongly exergonic (ΔG°= -30 kJ/mol) (Gottschalk and Thauer, 2001).

The NaT-MMM complex probably contains iron/sulfur clusters. As noted above, the enzyme catalyzes two chemical reactions as follows:

(1) CH3-H4MPT + E:Co(I) → H4MPT + E:CH3-Co(III).

(2) E:CH3-Co(III) + HS-CoM → E:Co(I) + CH3-S-CoM.

Reaction 1 is reversible, but reaction 2 is essentially irreversible in the direction shown. Na+ efflux is probably coupled to the second of these two reactions.

The generalized transport reaction is therefore probably:

Na+ (in) + E:CH3-Co(III) + HS-CoM Na+ (out) + E:Co(I) + CH3-S-CoM.

Methanogenic archaea inhabiting anaerobic environments are important for the global biogeochemical material cycle. The most universal electrogenic reaction of their methane-producing energy metabolism is catalyzed by N 5-methyl-tetrahydromethanopterin. Coenzyme M methyltransferase (MtrABCDEFGH) couples the vectorial Na+ transport with a methyl transfer between the one-carbon carriers tetrahydromethanopterin and coenzyme M via a vitamin B12 derivative (cobamide) as a prosthetic group. Aziz et al. 2024 presented the 2.08 Å cryo-EM structure of Mtr(ABCDEFG)3 composed of the central Mtr(ABFG)3 stalk symmetrically flanked by three membrane-spanning MtrCDE globes. Tetraether glycolipids visible in the map fill gaps inside the multisubunit complex. Putative coenzyme M and Na+ were identified inside or in a side-pocket of a cytoplasmic cavity formed within MtrCDE. Its bottom marks the gate of the transmembrane pore occluded in the cryo-EM map. By integrating Alphafold2 information, functionally competent MtrA-MtrH and MtrA-MtrCDE subcomplexes could be modeled, and thus the methyl-tetrahydromethanopterin demethylation and coenzyme M methylation half-reactions were structurally described. Methyl-transfer-driven Na+ transport may be based on a strong and weak complex between MtrCDE and MtrA carrying vitamin B12, the latter being placed at the entrance of the cytoplasmic MtrCDE cavity. Hypothetically, strongly attached methyl-cob(III)amide (His-on) carrying MtrA induces an inward-facing conformation, Na+ flux into the membrane protein center and finally coenzyme M methylation while the generated loosely attached (or detached) MtrA carrying cob(I)amide (His-off) induces an outward-facing conformation and an extracellular Na+ outflux. Methyl-cob(III)amide (His-on) is regenerated in the distant active site of the methyl-tetrahydromethanopterin binding MtrH implicating a large-scale shuttling movement of the vitamin B12-carrying domain (Aziz et al. 2024).